Text mining of the figure suggests these Homo sapiens genes: NUAK2, TSC2, TSC1, RHEB, MTOR
Text mining of the figure suggests these Mus musculus genes: Nuak2, Tsc2, Tsc1, Rheb, Mtor

Caption: Hypothetically, both reactive oxygen species (ROS) and hypoxia activate NUAK2 through CaMKKβ in acral melanoma cells, and result in dysregulation of cell cycle machinery through the mTOR pathway. Hypothetical pathways, which are activated in acral melanoma cells, are depicted as red line and/or arrows.
Paper: NUAK2: an emerging acral melanoma oncogene. Takeshi Namiki, et al. Oncotarget. 2011 Sep;2(9):695-704. PMC3248218, F3
Pathway figure: NUAK2: an emerging acral melanoma oncogene
